Curated chemical-gene interactions, Comparative Toxicogenomics Database
Organism: Danio rerio

Effects on cell and tissue processes:
- [Arsenic affects fatty acid metabolic process] which results in increased abundance of the compound, in Intestines (PMID 39603049)
- [Polystyrenes results in increased abundance of Microplastics analog] inhibits the reaction [[Arsenic affects fatty acid metabolic process] which results in increased abundance of the compound], in Intestines (PMID 39603049)
- [bisphenol A affects lipid metabolic process] which affects the abundance of the compound, in Tissues (PMID 36152365)
- [bisphenol AF affects lipid metabolic process] which affects the abundance of the compound, in Tissues (PMID 36152365)
- [bisphenol F affects lipid metabolic process] which affects the abundance of the compound, in Tissues (PMID 36152365)
- [bisphenol S affects lipid metabolic process] which affects the abundance of the compound, in Tissues (PMID 36152365)
- [[chromic chloride results in increased abundance of Chromium] which affects lipid metabolic process] which results in decreased abundance of the compound, in Embryo, Nonmammalian (PMID 36727205)
- [[Potassium Dichromate results in increased abundance of Chromium] which affects lipid metabolic process] which results in decreased abundance of the compound, in Embryo, Nonmammalian (PMID 36727205)

Compound: Eicosapentaenoic Acid (MeSH D015118)
